Gene set: FAHLGREN_21_NT_SIRNA_BIN_DN
Species: Arabidopsis thaliana
Database: PlantGSEA
Description: Under-represented 21 nt siRNA bins (Table S4 PubmedID:19307293)
Collection: Literature

Genes (42):
AT1G63330, ADR1-L1, AT5G41170, AT1G63150, PRA1.A1, AT1G63070, MIR839, AT1G63080, AT1G63230, ZAT, AT1G12620, AT1G63630, AT1G63400, AT1G62935, RPF3, IRT1, AT4G24300, AT2G37160, AT1G12300, AT5G43740, UGE1, AT5G41612, AT5G38850, AT3G57480, AT1G63340,
AGO1, AT1G63320, RPF2, AT1G62600, AT1G62590, AT5G16640, AT3G13370, AT1G62910, CHX18, AT2G46810, AT1G12775, HAK5, AT5G61350, AT1G63130, AT4G14615, PP2-A11, AP2
